3beta,14beta-dihydroxy-5beta-pregnane-20-one-21-O-malonylhemiester (cpd45794) in ModelSEED biochemistry

formula C24H35O7, charge -1, mass 435.536; SMILES C[C@]12CC[C@H](O)C[C@H]1CC[C@@H]1[C@@H]2CC[C@]2(C)[C@@H](C(=O)COC(=O)CC(=O)[O-])CC[C@]12O; InChIKey UFRMHAWMOMVVFT-CDXBABSNSA-M

MetaCyc CPD-22598

Formed in:
- Malonyl-CoA + 3beta,14beta,21-trihydroxy-5beta-pregnane-20-one <=> CoA + 3beta,14beta-dihydroxy-5beta-pregnane-20-one-21-O-malonylhemiester (rxn57239)
Consumed in:
- H+ + 3beta,14beta-dihydroxy-5beta-pregnane-20-one-21-O-malonylhemiester => CO2 + (20,21)-dihydro-20-hydroxydigitoxigenin (rxn57533)